Level of organisation: Cellular
Cell type: squamous epithelial cell
Organ: endometrium epithelium
Component: process Metaplasia (D008679), object Squamous cell (FMA:66769), action increased
Component: process Metaplasia (D008679), object endometrium epithelium (UBERON:0004811), action increased
Upstream events: Promotion, Sine oculis homeobox 1 positive progenitor cells in endometrium
Downstream events: Increased, adenosquamous carcinomas of endometrium
Taxa (evidence): mammals (high), Rattus norvegicus (high), Mus musculus (high), Homo sapiens (high)
Life stages: Adult (high), Juvenile (moderate)
Sex: Female (high)

Name: Endometrial squamous metaplasia, Increase
Key event 1068, AOP-Wiki

Part of:
- Early-life estrogen receptor agonism leading to endometrial adenosquamous carcinoma via promotion of sine oculis homeobox 1 progenitor cells (AOP 167, as key event)

How it works:
A process in which non-squamous epithelial cells transform into a squamous epithelial phenotype. This occurs in endometrial epithelial tissue and is a protective adaptation since the stratified squamous cell structure is more resilient to physical and chemical stress than columnar or cuboidal epithelium. The metaplastic change can be characterized in a number of overlapping ways:
- Keratinizing - In this type, your cells make too much keratin (a protein) as they move from one epithelial layer to the next. In healthy squamous cells, this protein helps form tissue, hair, skin and nails. Keratin also makes up the lining of organs and glands (clevelandclinic).
- Nonkeratinizing - Your cells don’t accumulate large amounts of protein (keratinization) (clevelandclinic).
- Atypical - Squamous cells associated with high-grade squamous intraepithelial lesions (Quddus et al., 2001).
- Immature/Mature - Where immature metaplasia refers to early stages when the new squamous epithelium is not yet fully differentiated and mature refers to well-differentiated, stratified squamous epithelium.

How it is measured or detected:
OECD (2007), Test No. 440: Uterotrophic Bioassay in Rodents: A short-term screening test for oestrogenic properties, OECD Guidelines for the Testing of Chemicals, Section 4, OECD Publishing, Paris, https://doi.org/10.1787/9789264067417-en
Directly:
- Histopathological examination via tissue biopsy followed by fixation, embedding, sectioning, and staining.
- Cytological analysis via collecting of exfoliated cells, e.g., smear.
Indirectly:
- Immunohistohemistry via tissue staining wiht antibodies specific to epithelial markers.

Taxonomic applicability:
Taxonomic Applicability
Endometrial squamous metaplasia is well documented humans, rats, and mice (McLachlan et al., 1980; Fluhmann 1954; Sherwood et al., 1997; Kitchen-Goosen 2023).
Lifestage Applicability
Endometrial squamous metaplasia is most commonly studied as a pathological condition, occuring in response chronic inflammation or other stress conditions. Because of this, it's mostly measured in adults. Non-pathological squamous metaplasia has been documented during puberty (Hwang et al., 2009).
Sex Applicability
Endometrial squamous metaplasia is a female only condition, as it affects the endometrium, which the lining of the uterus.

References:
Fluhmann, C. F. (1954). Comparative studies of squamous metaplasia of the cervix uteri and endometrium. American Journal of Obstetrics and Gynecology, 68(6), 1447-1463.
https://my.clevelandclinic.org/health/diseases/23307-squamous-metaplasia
Hwang, L. Y., Ma, Y., Benningfield, S. M., Clayton, L., Hanson, E. N., Jay, J., ... & Moscicki, A. B. (2009). Factors that influence the rate of epithelial maturation in the cervix in healthy young women. Journal of Adolescent Health, 44(2), 103-110
Kitchen-Goosen, S. M., Schumacher, H., Good, J., Patterson, A. L., Boguslawski, E. A., West, R. A., ... & Alberts, A. S. (2023). Endometrial hyperplasia with loss of APC in a novel population of Lyz2-expressing mouse endometrial epithelial cells. Carcinogenesis, 44(1), 54-64.
McLachlan, J. A., Newbold, R. R., & Bullock, B. C. (1980). Long-term effects on the female mouse genital tract associated with prenatal exposure to diethylstilbestrol. Cancer Research, 40(11), 3988-3999.
Sherwood, J. B., Carlson, J. A., Gold, M. A., Chou, T. Y., Isacson, C., & Talerman, A. (1997). Squamous metaplasia of the endometrium associated with HPV 6 and 11. Gynecologic oncology, 66(1), 141-145.
Quddus, M. R., Sung, C. J., Steinhoff, M. M., Lauchlan, S. C., Singer, D. B., & Hutchinson, M. L. (2001). Atypical squamous metaplastic cells: reproducibility, outcome, and diagnostic features on ThinPrep Pap test. Cancer Cytopathology, 93(1), 16-22.